# Glepidotin A
KEGG compound C10049
Also called: 8-Prenylgalangin; 8-(3,3-DMA)galangin; 8-(3,3-Dimethylallyl)galangin

Properties:
- Formula: C20H18O5
- Exact mass: 338.1154
- Mol weight: 338.35

Classification:
- Lipids > PK  Polyketides > PK12 Flavonoids > PK1211 Flavones and Flavonols
- Phytochemical compounds > Flavonoids > Flavonoids > Flavonols

Cross-references:
- CAS: 42193-83-9
- PubChem: 12235
- LIPIDMAPS: LMPK12111639
- KNApSAcK: C00001045
- NIKKAJI: J1.667.308K
